Organism: Homo sapiens
Source: CORUM
Cell line: HEK 293 cells
Purification: tandem affinity purification
Reference: PMID 17215244

Subunits (2):
- MTNR1A (melatonin receptor 1A): Melatonin receptor type 1A
- RAP1A (RAP1A, member of RAS oncogene family): Ras-related protein Rap-1A

Complex: MTNR1A-RAP1A complex
Functions: G protein-coupled receptor signaling pathway
